Reaction: H2O + Acceptor + Cadaverine <-> NH3 + Reduced acceptor + 5-Aminopentanal (SABIO-RK)

Paracoccus denitrificans: methylamine dehydrogenase (amicyanin) (EC 1.4.9.1).
  H2O + Acceptor + Cadaverine => 5-Aminopentanal + NH3 + Reduced acceptor; rate law Michaelis-Menten; recombinant; pH 7.5, 30 °C; concentration(Acceptor) 0.0048 M, kcat 22 ± 1 s^-1, concentration(unknown compound) 1.6e-08 M, Km(Cadaverine) 0.00082 ± 4.7e-05 M, concentration(Acceptor) 0.00017 M